Metabolic pathways (part 4 of 19)
Source: KEGG, through Pathway Commons. Organism: Homo sapiens.
The pairs below are inferred automatically from reactions and complexes. Any citations are for those, not for the pair itself.

Relations between its molecules:
DLD catalyses a step that precedes the step catalysed by AANAT, AASS, ABAT, ACOT2, ACSL4, ACSM5, ACSS2, AGXT, AKR1B10, ALDH6A1, AMT, ANPEP, ASAH1, ATIC, BAAT, BCAT2, BCKDHA, BHMT, CERS1, CES5A, CYP11B1, DAO, DHFR, DLST, FTCD, GART, GATM, GOT1, GOT2, GPAT3, GSS, IDH1, IDH2, IDH3A, IDH3B, IDH3G, IL4I1, JMJD7-PLA2G4B, KYAT1, LAP3, LPCAT2, LPCAT4, MTHFR, MTR, NTPCR, OAT, OGDH, OGDHL, P4HA1, P4HA2, P4HA3, PAFAH2, PDHB, PIGW, PIPOX, PLA2G10, PLA2G12A, PLA2G12B, PLA2G1B, PLA2G2A, PLA2G2C, PLA2G2D, PLA2G2E, PLA2G2F, PLA2G3, PLA2G4A, PLA2G4B, PLA2G4E, PLA2G5, PLA2G6, PLB1, PPT1, PSAT1, SARDH, SAT2, SCP2, SHMT1, SPTLC1, TAT, THTPA, TPK1; ACAA2 [PMID 1429740, 2914958, 3174635, 4721607, 7649996, 7775433 and 15 more]; ACAT1 [PMID 676035, 3174635, 9045657, 12372595, 16049940, 16436377 and 2 more]; ALAS1, ALAS2 [PMID 1542694, 1939222, 2263504, 8076640, 15355973, 16121195 and 2 more]; BCKDHB [PMID 1429740, 2699399, 2914958, 9665099, 15355973]; COASY [PMID 175068, 2893372, 3886433, 4347313, 7248316, 15355973 and 1 more]; GLUD2 [PMID 3368458, 12324473, 15355973]; HIBCH [PMID 3888072, 15355973]; MTHFD1, MTHFD1L [PMID 8218174, 12937168, 15355973]; NAGS [PMID 3174635, 7126172, 8898873, 9045657, 12372595, 12459178 and 4 more]; SLC27A5 [PMID 10676873, 15355973]; SUCLA2 [PMID 1542694, 8076640, 9765290, 9765291, 10727444, 11477096 and 7 more]; SUCLG1 [PMID 1542694, 8076640, 9765290, 9765291, 10727444, 11477096 and 8 more]; SUCLG2 [PMID 1542694, 8076640, 9765290, 9765291, 10727444, 11477096 and 7 more].
DLST catalyses a step that precedes the step catalysed by AANAT, AASS, ABAT, ACAA2, ACAT1, ACOT2, ACSL4, ACSM5, ACSS2, AGXT, AKR1B10, ALDH6A1, ASAH1, BAAT, BCAT2, BCKDHA, BCKDHB, CERS1, CES5A, COASY, CYP11B1, DLD, GLUD2, GOT1, GOT2, GPAT3, HIBCH, IDH1, IDH2, IDH3A, IDH3B, IDH3G, IL4I1, JMJD7-PLA2G4B, KYAT1, LPCAT2, LPCAT4, MTHFR, NAGS, NTPCR, OAT, OGDH, OGDHL, P4HA1, P4HA2, P4HA3, PAFAH2, PDHB, PIGW, PLA2G10, PLA2G12A, PLA2G12B, PLA2G1B, PLA2G2A, PLA2G2C, PLA2G2D, PLA2G2E, PLA2G2F, PLA2G3, PLA2G4A, PLA2G4B, PLA2G4E, PLA2G5, PLA2G6, PLB1, PPT1, PSAT1, SAT2, SCP2, SLC27A5, SPTLC1, TAT, THTPA, TPK1; ALAS1, ALAS2 [PMID 1542694, 1939222, 2263504, 8076640, 16121195, 30929736 and 1 more]; SUCLA2 [PMID 1542694, 8076640, 9765290, 9765291, 10727444, 11477096 and 7 more]; SUCLG1 [PMID 1542694, 8076640, 9765290, 9765291, 10727444, 11477096 and 8 more]; SUCLG2 [PMID 1542694, 8076640, 9765290, 9765291, 10727444, 11477096 and 7 more].
DOLK catalyses a step that precedes the step catalysed by ALG10, ALG12, ALG3, ALG6, ALG8, ALG9, CDS1, CMAS, PCYT1A, PCYT2, PFKP, PIGM, PIGX, POLR3K, PPCS, RFK; ALG5 [PMID 10359825, 12213788, 17273964]; DPAGT1 [PMID 9451016, 12213788, 12872255, 17273964, 22492991, 22742743]; RRM1 [PMID 16376858].
DPAGT1 catalyses a step that precedes the step catalysed by ALG10, ALG12, ALG3, ALG5, ALG6, ALG8, ALG9, B3GNT3, B3GNT5, B3GNT6, B4GAT1, DOLK, DPM2, EXTL1, GCNT1, GCNT2, GNE, MGAT1, MGAT2, MGAT3, MGAT4B, MGAT4C, MGAT5, NT5C, PIGA, PIGC, PIGH, PIGM, PIGP, PIGQ, PIGX, PIGY; ALG13, ALG14 [PMID 9451016, 12872255, 16100110, 22742743, 23404334].
DPM2 catalyses a step that precedes the step catalysed by A4GALT, ABO, ALG13, ALG14, ALG5, B3GALNT1, B3GALT4, B3GALT5, B3GNT3, B3GNT5, B3GNT6, B4GALNT1, B4GALT3, B4GALT6, B4GAT1, C1GALT1, CDIPT, CHPF2, CHSY1, CSGALNACT2, DPAGT1, EXT1, EXTL1, GALC, GALNT4, GCNT1, GCNT2, GLB1, GNE, MGAT1, MGAT2, MGAT3, MGAT4B, MGAT4C, MGAT5, MTM1, PFKP, PI4KB, PIK3C3, UGCG, UGT1A1, UGT1A10, UGT1A3, UGT1A4, UGT1A5, UGT1A6, UGT1A7, UGT1A8, UGT1A9, UGT2A1, UGT2A2, UGT2A3, UGT2B10, UGT2B11, UGT2B15, UGT2B17, UGT2B28, UGT2B4, UGT2B7, UGT8; PIGL [PMID 7680492, 8193350, 8407896, 8806613, 8900170, 9325057 and 11 more]; RRM1 [PMID 7680492, 8193350, 8407896, 8806613, 9325057, 9463366 and 6 more].
DPYD catalyses a step that precedes the step catalysed by DPYS [PMID 1512248, 8083224, 8221682, 8973361, 9718352, 14705962]; UPP2 [PMID 1512248, 6087295, 7488099, 8221682, 9305963, 11278417 and 2 more].
DPYS catalyses a step that precedes the step catalysed by DPYD; UPB1 [PMID 9718352, 10989446, 11508704, 15385443].
DTYMK catalyses a step that precedes the step catalysed by NME5 [PMID 8024690, 8967971, 10585400]; NT5C [PMID 4291247, 10899995].
DUT catalyses a step that precedes the step catalysed by TYMS [PMID 2656695, 8631816].
EARS2 catalyses a step that precedes the step catalysed by ACSL4, ACSM5, ACSS2, ADK, ADPGK, ASNS, ASS1, DCK, FBP1, GMPS, HLCS, LIPT1, NADSYN1, NME1, NME1-NME2, NME2, NME3, NME4, NME5, NME6, NME7, NT5C, PAPSS2, PKLR, PKM, PPCS, SEPHS1, SLC27A5.
EBP catalyses a step that precedes the step catalysed by DHCR24 [PMID 3037232, 9894009, 10391219, 11519011, 12133002, 17984220 and 2 more]; SC5D [PMID 2422166, 3997841, 9291139, 9894009, 10344195, 10391218 and 8 more]; TM7SF2.
ECHS1 catalyses a step that precedes the step catalysed by ACADL [PMID 1047780, 7775433, 7923814, 8973539, 9469587, 9568246 and 5 more]; ACADM [PMID 1047780, 2565344, 3035565, 7698750, 7923814, 8188708 and 15 more]; ACADSB [PMID 1047780, 2565344, 3035565, 7698750, 7923814, 8276399 and 12 more]; ACADS [PMID 2565344, 3035565, 7698750, 8188708, 8276399, 11580916 and 5 more]; ACADVL [PMID 8188708, 11580916, 20195903, 20490924]; ACOX1 [PMID 1047780, 7775433, 7923814, 8973539, 9568246, 9920399 and 3 more]; ACOX3; EHHADH [PMID 1121275, 15060085, 20167786]; HADH [PMID 1121275, 2817332, 4452359, 6137188, 7558027, 7567999 and 27 more]; HIBCH [PMID 8824301, 13457352, 26251176]; HSD17B10 [PMID 1121275, 4452359, 6137188, 7558027, 7567999, 7649996 and 26 more]; MCCC2 [PMID 7059658, 8188708, 9073515, 11580916]; MECR [PMID 4452359, 6137188, 7567999, 7834997, 8962082, 11750882]; TUBA8 [PMID 4452359, 6137188, 7567999, 7649996, 7775433, 7834997 and 18 more].
EHHADH catalyses a step that precedes the step catalysed by ABAT, ALDH3A2, ALDH6A1, AOX1, ECHS1.
ENO1 catalyses a step that precedes the step catalysed by NME1, NME1-NME2, NME2, NME3, NME4, NME5, NME6, NME7, PCK2; PKLR [PMID 1369209, 1896471, 2040271, 2462567, 3126495, 3208766 and 9 more]; PKM [PMID 1369209, 1854723, 1896471, 2040271, 2462567, 3126495 and 10 more].
ENO2 catalyses a step that precedes the step catalysed by NME1, NME1-NME2, NME2, NME3, NME4, NME5, NME6, NME7 [PMID 5939, 6626557, 8967971, 10585400]; PCK2; PKLR [PMID 5939, 1896471, 2040271, 2045099, 2462567, 3126495 and 13 more]; PKM [PMID 5939, 1854723, 1896471, 2040271, 2045099, 2462567 and 14 more].
ENO3 catalyses a step that precedes the step catalysed by NME1, NME1-NME2, NME2, NME3, NME4, NME5, NME6, NME7 [PMID 5939, 6626557, 8967971, 10585400]; PCK2; PKLR [PMID 5939, 1896471, 2040271, 2462567, 3126495, 3208766 and 12 more]; PKM [PMID 5939, 1854723, 1896471, 2040271, 2462567, 3126495 and 13 more].
ENPP1 catalyses a step that precedes the step catalysed by ACSL4 [PMID 1121274, 1315502, 1679347, 3194209, 3741411, 6378901 and 11 more]; ACSM5, ADK, ASNS, ASS1, DCK, DPAGT1, FBP1, GAL3ST1, GALT, HLCS, LIPT1, NADSYN1, NAPRT, NME1, NME1-NME2, NME2, NME3, NME4, NME5, NME6, NME7, PAPSS2, PKLR, PKM, PPCDC, PPCS, QPRT, RFK, SEPHS1; COASY [PMID 1121274, 1679347, 3194209, 6378901, 8241273, 12654921]; GMPS [PMID 1121274, 1679347, 3194209, 4073493, 6378901, 8241273]; NT5C [PMID 692402, 6778226]; PGM1, PGM2 [PMID 4829444]; SLC27A5 [PMID 3741411, 6884990, 10884298, 12239217, 12543708, 15026425 and 4 more].
EPHX2 catalyses a step that precedes the step catalysed by AKR1B10, CYP2B6, CYP2C18, CYP2C19, CYP2C8, CYP2C9, CYP2J2, CYP4A22.
EXT1 catalyses a step that precedes the step catalysed by A4GALT, ABO, ALG13, ALG14, ALG5, B3GALNT1, B3GALT4, B3GALT5, B3GAT2, B3GNT5, B3GNT6, B4GALNT1, B4GALT3, B4GALT6, C1GALT1, CHPF2, CHSY1, CSGALNACT2, DPM2, GALC, GALNT4, GCNT1, GLB1, MGAT1, MGAT2, MGAT3, MGAT4B, MGAT4C, MGAT5, PFKP, PIGA, PIGC, PIGH, PIGP, PIGQ, PIGY, UGCG, UGT1A1, UGT1A10, UGT1A3, UGT1A4, UGT1A5, UGT1A6, UGT1A7, UGT1A8, UGT1A9, UGT2A1, UGT2A2, UGT2A3, UGT2B10, UGT2B11, UGT2B15, UGT2B17, UGT2B28, UGT2B4, UGT2B7, UGT8, UXS1; EXTL1 [PMID 7550340, 8782816, 9037597, 9473480, 9479495, 9620772 and 5 more]; RRM1 [PMID 9620772, 9756849, 16376858].
EXTL1 catalyses a step that precedes the step catalysed by A4GALT, ABO, ALG13, ALG14, ALG5, B3GALNT1, B3GALT4, B3GALT5, B3GNT3, B3GNT5, B3GNT6, B4GALNT1, B4GALT3, B4GALT6, B4GAT1, C1GALT1, CHPF2, CHSY1, CSGALNACT2, DPAGT1, DPM2, GALC, GALNT4, GCNT1, GCNT2, GLB1, GNE, MGAT1, MGAT2, MGAT3, MGAT4B, MGAT4C, MGAT5, PFKP, PIGA, PIGC, PIGH, PIGP, PIGQ, PIGY, RRM1, UGCG, UGT1A1, UGT1A10, UGT1A3, UGT1A4, UGT1A5, UGT1A6, UGT1A7, UGT1A8, UGT1A9, UGT2A1, UGT2A2, UGT2A3, UGT2B10, UGT2B11, UGT2B15, UGT2B17, UGT2B28, UGT2B4, UGT2B7, UGT8; EXT1 [PMID 7550340, 8782816, 9037597, 9473480, 9479495, 9620772 and 5 more].
FASN catalyses a step that precedes the step catalysed by ACOT2, LIPT2, PPT1; ACSL4 [PMID 2669958, 9759482, 9784915, 10479480, 10675551, 11060359 and 12 more]; BAAT [PMID 2669958, 9153233, 9759482, 10092594, 10578051, 10817395 and 12 more]; OLAH [PMID 2669958, 9159116, 11756679, 15507492]; OXSM [PMID 4452359, 6137188, 7567999, 7834997, 8962082, 11750882].
FAXDC2 catalyses a step that precedes the step catalysed by DHCR24, NSDHL, TM7SF2.
FBP1 catalyses a step that precedes the step catalysed by ACSL4, ACSM5, ACSS2, ADK, ADPGK, ALDOC, ASNS, ASS1, DCK, GMPS, HK1, HK2, HK3, HKDC1, HLCS, LIPT1, NADSYN1, NME1, NME1-NME2, NME2, NME3, NME4, NME5, NME6, NME7, NT5C, PAPSS2, PFKP, PKLR, PKM, PPCS, SEPHS1, SLC27A5, TKTL2; GFPT1 [PMID 1460020, 8387495, 9382095, 9678974, 10198162, 11842094 and 1 more]; GNPDA2 [PMID 8387495]; MPI [PMID 3080572, 8307007, 8387495, 9382095, 9525984, 9585601 and 4 more]; TALDO1 [PMID 9382095, 9678974, 11283793, 15877206, 18331807, 18987987 and 2 more].
FDFT1 catalyses a step that precedes the step catalysed by GGPS1; SQLE [PMID 7864626, 10666321, 10896663].
FECH catalyses a step that precedes the step catalysed by PPOX.
FPGS catalyses a step that precedes the step catalysed by AASS, ABAT, ACY1, AGXT, ALDH18A1, ALDH4A1, AMT, ATIC, BCAT2, BHMT, DHFR, EARS2, FTCD, GAD1, GAD2, GART, GCLM, GFPT1, GGT5, GLS, GLUD2, GLUL, GMPS, GNPDA2, GOT2, IL4I1, KYAT1, MTHFD1L, MTR, NADSYN1, NAGS, OAT, PFAS, PSAT1, TAT; MTHFD1 [PMID 1409616, 3053686, 3871768, 8662720]; SHMT1 [PMID 1409616, 8662720, 9753690].
FTCD catalyses a step that precedes the step catalysed by AASS, ACY1, ADA, AGXT, ALDH18A1, ALDH4A1, AMDHD1, AMT, AOC2, AOC3, ASNS, ASPG, ATIC, BCAT2, BHMT, DAO, DHFR, DLD, GART, GFPT1, GGT5, GLS, GLUD2, GMPS, GOT2, HAL, HMBS, IL4I1, MAOA, MAOB, MTHFD1L, MTHFS, MTR, NADSYN1, NOS3, OAT, PFAS, SHMT1, TAT, UPB1; ABAT, EARS2, GNPDA2 [PMID 12815595]; CPS1 [PMID 6249820, 7248316, 12815595]; CTPS1 [PMID 14697341]; FPGS [PMID 1409616, 7901203, 8662720, 10773664, 10777604, 12815595]; GAD1, GAD2 [PMID 1924293, 7901203, 8088791, 10673368, 10773664, 12815595 and 3 more]; GCLM [PMID 7826375, 7901203, 9675072, 10515893, 10733484, 10773664 and 3 more]; GLUL [PMID 7901203, 8551033, 9359847, 10773664, 12815595, 14697341 and 3 more]; KYAT1 [PMID 8908429, 10559215, 10756023, 12815595]; MTHFD1 [PMID 1881876, 2786332, 12815595, 14697341]; MTHFD2L [PMID 2786332, 14697341]; NAGS [PMID 7126172, 12815595]; PSAT1 [PMID 7901203, 10773664, 12633500, 12815595].
FUT1 catalyses a step that precedes the step catalysed by ABO [PMID 2118655, 2121736, 2333095, 8631849, 9226185, 9299444 and 4 more]; FUT3 [PMID 1977660, 2118655]; FUT4, FUT5, FUT7, FUT8; FUT9 [PMID 2118655, 10386598].
FUT2 catalyses a step that precedes the step catalysed by ABO [PMID 2121736, 6588382, 7876235]; FUT3 [PMID 1977660, 6588382, 7876235, 8240337, 35508452]; FUT4, FUT5, FUT7, FUT8, FUT9.
FUT3 catalyses a step that precedes the step catalysed by FUT1, FUT4, FUT5, FUT7, FUT8, FUT9; FUT2 [PMID 1977660, 7876235, 8240337, 9219535].
FUT5 catalyses a step that precedes the step catalysed by FUT1, FUT3, FUT4, FUT7, FUT8, FUT9; FUT2 [PMID 1702034, 1716630, 1740457, 7876235, 9219535, 12107078 and 1 more].
FUT8 catalyses a step that precedes the step catalysed by B4GALT3, FUT1, FUT2, FUT3, FUT4, FUT5, FUT7, FUT9, MGAT2, MGAT3, MGAT4B.
FUT9 catalyses a step that precedes the step catalysed by FUT1, FUT3, FUT4, FUT5, FUT7, FUT8; FUT2 [PMID 1702034, 1716630, 1740457, 7876235, 9219535, 12107078 and 1 more].
G6PC1 catalyses a step that precedes the step catalysed by ACSL4, ACSM5, ACSS2, ADK, AGL, AKR1B1, ASNS, ASS1, DCK, FBP1, GANC, GCK, GMPS, GPI, HK1, HK2, HK3, HKDC1, HLCS, LIPT1, MGAM, NADSYN1, NME1, NME1-NME2, NME2, NME3, NME4, NME5, NME6, NME7, NT5C, PAPSS2, PGM1, PGM2, PKLR, PKM, PPCS, SEPHS1, SI, SLC27A5; ADPGK [PMID 8211187]; G6PC2 [PMID 8211187, 8384451, 8407995, 9497333, 10078553, 11297555 and 5 more].
G6PC2 catalyses a step that precedes the step catalysed by ACSL4, ACSM5, ACSS2, ADK, AGL, AKR1B1, ASNS, ASS1, DCK, FBP1, GANC, GCK, GMPS, GPI, HK1, HK2, HK3, HKDC1, HLCS, LIPT1, MGAM, NADSYN1, NME1, NME1-NME2, NME2, NME3, NME4, NME5, NME6, NME7, NT5C, PAPSS2, PGM1, PGM2, PKLR, PKM, PPCS, SEPHS1, SI, SLC27A5; ADPGK [PMID 14722102]; G6PC1 [PMID 8211187, 8384451, 8407995, 9497333, 10078553, 11297555 and 5 more].
G6PD catalyses a step that precedes the step catalysed by ADPGK; GPI [PMID 2241164, 8530082, 19064002]; H6PD [PMID 8119488, 19804362]; PGLS [PMID 3932573, 4382012, 5666113, 8119488, 10518023, 10745013 and 2 more].
Each of GAD1, GAD2 catalyses a step that precedes the step catalysed by AASS, ACY1, ADO, AGXT, ALDH18A1, ALDH4A1, BCAT2, EARS2, FPGS, FTCD, GATM, GCLM, GFPT1, GGT5, GLS, GLUD2, GLUL, GMPS, GNPDA2, GOT2, IL4I1, KYAT1, NADSYN1, NAGS, OAT, PFAS, PSAT1, TAT, UPB1; ABAT [PMID 7851425, 10673368].
GAL3ST1 catalyses a step that precedes the step catalysed by BPNT1 [PMID 1330860, 8830034, 10224133]; ENPP1, GALC, LCT, UGT8.
GALC catalyses a step that precedes the step catalysed by A4GALT, ABO, AKR1B1, ALG13, ALG14, ALG5, B3GALNT1, B3GALT1, B3GALT2, B3GALT4, B3GALT5, B3GALT6, B3GNT5, B3GNT6, B4GALNT1, B4GALT1, B4GALT2, B4GALT3, B4GALT4, B4GALT6, B4GALT7, C1GALT1, CHPF2, CHSY1, CSGALNACT2, DEGS1, DPM2, EXT1, EXTL1, GAL3ST1, GALNT4, GALT, GBA1, GCNT1, GLB1, LCT, MGAT1, MGAT2, MGAT3, MGAT4B, MGAT4C, MGAT5, PFKP, PIGA, PIGC, PIGH, PIGP, PIGQ, PIGY, RRM1, SGMS1, SGMS2, SMPD1, UGT1A1, UGT1A10, UGT1A3, UGT1A4, UGT1A5, UGT1A6, UGT1A7, UGT1A8, UGT1A9, UGT2A1, UGT2A2, UGT2A3, UGT2B10, UGT2B11, UGT2B15, UGT2B17, UGT2B28, UGT2B4, UGT2B7; ASAH1 [PMID 2717620, 7601472, 7744740, 7852280, 8281145, 8399327 and 6 more]; UGCG [PMID 8643456]; UGT8 [PMID 9125199].
GALNS catalyses a step that precedes the step catalysed by GLB1 [PMID 39554, 1755850, 1794986, 1953646, 2111707, 3143362 and 6 more]; PAPSS2 [PMID 1953646, 6213226, 9668121].
GALNT4 catalyses a step that precedes the step catalysed by A4GALT, ABO, ALG13, ALG14, ALG5, B3GALNT1, B3GALT4, B3GALT5, B3GNT5, B3GNT6, B4GALNT1, B4GALT3, B4GALT6, CHPF2, CHSY1, CSGALNACT2, DPM2, EXT1, EXTL1, GALC, GLB1, MGAT1, MGAT2, MGAT3, MGAT4B, MGAT4C, MGAT5, PFKP, PIGA, PIGC, PIGH, PIGP, PIGQ, PIGY, UGCG, UGT1A1, UGT1A10, UGT1A3, UGT1A4, UGT1A5, UGT1A6, UGT1A7, UGT1A8, UGT1A9, UGT2A1, UGT2A2, UGT2A3, UGT2B10, UGT2B11, UGT2B15, UGT2B17, UGT2B28, UGT2B4, UGT2B7, UGT8, XYLT1, XYLT2; C1GALT1 [PMID 9765313, 10767557, 11677243, 12417297, 12507512, 12634319 and 1 more]; GCNT1 [PMID 9765313, 9915862, 10767557, 12417297, 12507512, 12634319 and 1 more]; RRM1 [PMID 16376858].
GALT catalyses a step that precedes the step catalysed by A4GALT [PMID 10747952, 10748143, 11896312]; ABO, ALG5, B3GALT2, B3GALT6, B3GNT5, B4GALT7, C1GALT1, ENPP1, GALC, GLB1, UGCG, UGDH; B3GALT1 [PMID 9582303]; B3GALT4 [PMID 1606358, 9312075, 21519903]; B3GALT5 [PMID 3349045, 10212226, 10837462]; B4GALT1 [PMID 9857011, 11947697, 12763019]; B4GALT2, B4GALT3 [PMID 9405390]; B4GALT4 [PMID 9792633, 35508452]; B4GALT6 [PMID 10320813]; PGM1, PGM2 [PMID 2533352]; UGT8 [PMID 9125199, 25519837].
GAMT catalyses a step that precedes the step catalysed by AMD1 [PMID 2001229, 2460457]; ASMT [PMID 2001229, 7989373, 8397829, 8574683]; BHMT, COQ3, COQ5, CPOX, MAT2B, PEMT; CKMT2 [PMID 2324105, 2914937, 8651275, 9152853, 9722522, 10674997 and 3 more]; COMT [PMID 1847521, 2001229]; GATM [PMID 2001229, 8547310]; NNMT [PMID 2001229, 8182091]; PNMT [PMID 2001229].
GANAB catalyses a step that precedes the step catalysed by AGL, ALG5, B4GALT1, GANC, GBA1, GCK, HK1, HK2, HK3, HKDC1, LCT, MAN1B1, MOGS, UGCG.
GANC catalyses a step that precedes the step catalysed by ADPGK, AGL, ALG5, G6PC1, G6PC2, GANAB, GBA1, KHK, LCT, MGAM, MOGS, SI, SORD, UGCG; AKR1B1 [PMID 7018580, 9823300, 12071861, 12370436]; B4GALT1 [PMID 11947697]; GCK [PMID 8325892]; HK1 [PMID 1637300, 7018580, 12370436]; HK2 [PMID 2177945, 7018580, 12370436, 21177945]; HK3 [PMID 7018580, 12370436, 21072205]; HKDC1 [PMID 7018580, 12370436].
GAPDH catalyses a step that precedes the step catalysed by ALDOC [PMID 3170585, 4982047, 6765112, 10714828, 12626877]; TALDO1 [PMID 3170585, 10714828, 11283793]; TKTL2 [PMID 10714828].
GART catalyses a step that precedes the step catalysed by AGXT, ALAS1, ALAS2, AMT, ANPEP, ATIC, BAAT, BHMT, DAO, DHFR, GATM, GSS, LAP3, MTR, PIPOX, SARDH; FPGS [PMID 1409616, 2147474, 8662720, 11381136, 12450384, 18388293]; FTCD [PMID 2147474, 7901203, 10773664, 11381136, 12450384, 12815595 and 1 more]; MTHFD1L [PMID 12450384, 16171773]; MTHFD1 [PMID 1881876, 12450384]; PAICS [PMID 2147474, 2183217, 2253271, 11381136, 17224163, 18388293]; PFAS [PMID 2147474, 8110788, 11381136, 12450384, 18388293]; SHMT1 [PMID 8505317, 12450384].
GATM catalyses a step that precedes the step catalysed by ACY1, AGMAT, AGXT, ALAS1, ALAS2, ALLC, ANPEP, ATIC, AZIN2, DAO, GAD1, GAD2, GART, LAP3, PIPOX, SARDH; ARG1 [PMID 1008818, 8547310]; ASL [PMID 3463959, 8547310, 11747432, 12408190]; BAAT [PMID 8547310, 11980911]; GAMT [PMID 2001229, 3800397, 8547310, 8651275]; GSS [PMID 8547310]; NOS3 [PMID 7545544, 7558036, 8547310]; OAT [PMID 3800397, 6819292]; ODC1 [PMID 2317811, 2318872, 3800397, 8547310, 10623504]; OTC [PMID 893420, 3782067, 3800397].
GBA1 catalyses a step that precedes the step catalysed by AGL, ALG5, B4GALT6, DEGS1, GALC, GANAB, GANC, GLB1, LCT, MOGS, SGMS2, SMPD1; ASAH1 [PMID 3456607, 7744740, 8889578, 8955159, 10406958, 10781797 and 5 more]; B4GALT1 [PMID 11947697]; GCK [PMID 8325892]; HK1 [PMID 1637300, 15982918]; HK2 [PMID 2177945, 15982918, 21177945]; HK3 [PMID 15982918, 21072205]; HKDC1 [PMID 15982918]; SGMS1 [PMID 14685263, 15982918]; UGCG [PMID 8643456]; UGT8 [PMID 9125199].
GCH1 catalyses a step that precedes the step catalysed by ALPI, ATIC, CYP51A1, PDHB; MTHFD1L [PMID 2500984, 8068008, 16171773]; MTHFD1 [PMID 1881876, 2500984, 3053686, 3871768, 7663943, 8068008]; PTS [PMID 2500984, 3536512, 7563095, 7663943, 8068008, 8137809 and 3 more].
GCK catalyses a step that precedes the step catalysed by ACSL4, ACSM5, ACSS2, ADK, ADPGK, AGL, AKR1B1, ASNS, ASS1, DCK, FBP1, G6PC1, G6PC2, GANC, GMPS, GPI, H6PD, HK1, HK2, HK3, HKDC1, HLCS, LIPT1, MGAM, NADSYN1, NME1, NME1-NME2, NME2, NME3, NME4, NME5, NME6, NME7, NT5C, PAPSS2, PKLR, PKM, PPCS, SEPHS1, SI, SLC27A5; G6PD [PMID 1871135, 5666113, 7150652, 8119488, 8325892, 8786021 and 7 more]; ISYNA1 [PMID 8325892, 15024000]; PGM1 [PMID 1871135, 2533352, 4829444, 7150652, 7902568, 8325892 and 8 more]; PGM2 [PMID 2533352, 8325892].
GCLM catalyses a step that precedes the step catalysed by AASS, ABAT, ACY1, AGXT, ALDH18A1, ALDH4A1, ANPEP, BCAT2, EARS2, FPGS, FTCD, GAD1, GAD2, GFPT1, GGT5, GLS, GLUD2, GLUL, GMPS, GNPDA2, GOT2, IL4I1, KYAT1, LAP3, NADSYN1, NAGS, OAT, PFAS, PPCS, PSAT1, TAT; GSS [PMID 447639, 7646467, 7826375, 8896573, 9675072, 10369661 and 1 more].
GCNT1 catalyses a step that precedes the step catalysed by A4GALT, ABO, ALG13, ALG14, ALG5, B3GALNT1, B3GALT4, B3GALT5, B3GNT3, B3GNT5, B3GNT6, B4GALNT1, B4GALT3, B4GALT6, B4GAT1, C1GALT1, CHPF2, CHSY1, CSGALNACT2, DPAGT1, DPM2, EXT1, EXTL1, GALC, GALNT4, GCNT2, GLB1, GNE, MGAT1, MGAT2, MGAT3, MGAT4B, MGAT4C, MGAT5, PFKP, PIGA, PIGC, PIGH, PIGP, PIGQ, PIGY, RRM1, UGCG, UGT1A1, UGT1A10, UGT1A3, UGT1A4, UGT1A5, UGT1A6, UGT1A7, UGT1A8, UGT1A9, UGT2A1, UGT2A2, UGT2A3, UGT2B10, UGT2B11, UGT2B15, UGT2B17, UGT2B28, UGT2B4, UGT2B7, UGT8.
GCNT2 catalyses a step that precedes the step catalysed by A4GALT, ABO, ALG13, ALG14, ALG5, B3GALNT1, B3GALT4, B3GALT5, B3GNT5, B3GNT6, B4GALNT1, B4GALT3, B4GALT6, C1GALT1, CHPF2, CHSY1, CSGALNACT2, DPM2, EXT1, EXTL1, GALC, GALNT4, GCNT1, GLB1, MGAT1, MGAT2, MGAT3, MGAT4B, MGAT4C, MGAT5, PFKP, PIGA, PIGC, PIGH, PIGP, PIGQ, PIGY, UGCG, UGT1A1, UGT1A10, UGT1A3, UGT1A4, UGT1A5, UGT1A6, UGT1A7, UGT1A8, UGT1A9, UGT2A1, UGT2A2, UGT2A3, UGT2B10, UGT2B11, UGT2B15, UGT2B17, UGT2B28, UGT2B4, UGT2B7, UGT8; RRM1 [PMID 8449405, 11739194, 16376858].
GFPT1 catalyses a step that precedes the step catalysed by AASS, ACY1, AGXT, ALDH18A1, ALDH4A1, ASNS, BCAT2, CAD, CTPS1, FBP1, FTCD, GGT5, GLS, GLUD2, GMPS, GOT2, HK1, HK2, HK3, HKDC1, IL4I1, NADSYN1, OAT, PFAS, TAT, TKTL2; ABAT, EARS2 [PMID 11842094]; FPGS [PMID 1409616, 1460020, 8662720, 10198162, 10777604, 11842094 and 1 more]; GAD1, GAD2 [PMID 1460020, 1924293, 8088791, 10198162, 10673368, 11842094 and 4 more]; GCLM [PMID 1460020, 7826375, 9675072, 10198162, 10515893, 10733484 and 4 more]; GLUL [PMID 1460020, 8551033, 9359847, 10198162, 11842094, 16267323 and 3 more]; GNPDA2 [PMID 1460020, 9438414, 9714720, 10198162, 11842094, 12616532 and 2 more]; KYAT1 [PMID 1460020, 8908429, 10198162, 10559215, 10756023, 11842094]; NAGS [PMID 7126172, 11842094]; PSAT1 [PMID 1460020, 10198162, 11842094, 12633500, 21310273].
GGPS1 catalyses a step that precedes the step catalysed by FDFT1 [PMID 7864626, 9741684, 10026212, 10896663, 16684881, 16698791]; IDI1, MVD.
GGT5 catalyses a step that precedes the step catalysed by AASS, ACY1, AGXT, ALDH18A1, BCAT2, FTCD, GFPT1, GLS, GLUD2, GMPS, GNPDA2, GSS, GSTZ1, IL4I1, KYAT1, LAP3, NADSYN1, OAT, PFAS, TAT; ABAT, ANPEP, EARS2 [PMID 21447318]; ALDH4A1 [PMID 1286669, 2211729, 15849464]; FPGS [PMID 9080, 19463, 1409616, 2573352, 8662720, 8813074 and 5 more]; GAD1, GAD2 [PMID 9080, 19463, 2573352, 8813074, 10673368, 14691540 and 7 more]; GCLM [PMID 9080, 19463, 2573352, 7826375, 8813074, 9675072 and 9 more]; GLUL [PMID 9080, 19463, 2573352, 8551033, 8813074, 9359847 and 8 more]; GOT2 [PMID 1286669, 2211729, 12660328, 15849464]; NAGS [PMID 7126172, 21447318]; PSAT1 [PMID 9080, 19463, 2573352, 8813074, 12633500, 17924658 and 4 more].
GK2 catalyses a step that precedes the step catalysed by AKR1A1, AKR1B1, CRLS1, GPAT3, MGLL; PGS1 [PMID 10799718].
GLB1 catalyses a step that precedes the step catalysed by A4GALT, ABO, ADPGK, AGL, AKR1B1, ALG13, ALG14, ALG5, B3GALNT1, B3GALT1, B3GALT2, B3GALT4, B3GALT5, B3GALT6, B3GNT5, B3GNT6, B4GALNT1, B4GALT3, B4GALT4, B4GALT6, B4GALT7, C1GALT1, CHPF2, CHSY1, CSGALNACT2, DPM2, EXT1, EXTL1, G6PC1, G6PC2, GALNT4, GALT, GANC, GCNT1, HKDC1, LCT, MGAM, MGAT1, MGAT2, MGAT3, MGAT4B, MGAT4C, MGAT5, PFKP, PIGA, PIGC, PIGH, PIGP, PIGQ, PIGY, RRM1, SI, ST3GAL1, ST3GAL5, UGCG, UGT1A1, UGT1A10, UGT1A3, UGT1A4, UGT1A5, UGT1A6, UGT1A7, UGT1A8, UGT1A9, UGT2A1, UGT2A2, UGT2A3, UGT2B10, UGT2B11, UGT2B15, UGT2B17, UGT2B28, UGT2B4, UGT2B7, UGT8; B4GALT1 [PMID 11947697]; B4GALT2 [PMID 9405390]; GALC [PMID 39554, 1755850, 1794986, 1953646, 2111707, 3143362 and 7 more]; GBA1 [PMID 39554, 1755850, 1794986, 1953646, 2111707, 3143362 and 8 more]; GCK [PMID 8325892]; GNS [PMID 1463457, 1907800, 1928092, 3196333, 5822067, 12573255 and 3 more]; HEXA [PMID 39554, 1755850, 1794986, 1953646, 2111707, 3143362 and 10 more]; HK1 [PMID 1637300]; HK2 [PMID 2177945, 21177945]; HK3 [PMID 21072205].
GLS catalyses a step that precedes the step catalysed by AASS, ACY1, ADA, AGXT, ALDH4A1, AMT, AOC2, AOC3, ASNS, ASPG, BCAT2, CAD, CTPS1, DAO, DLD, FTCD, GFPT1, GGT5, GMPS, GNPDA2, HAL, HMBS, IL4I1, KYAT1, MAOA, MAOB, NADSYN1, NOS3, PFAS, SHMT1, TAT, UPB1; ABAT [PMID 10719215]; ALDH18A1 [PMID 3214421, 10037775, 10620514, 11015561]; CPS1 [PMID 3214421, 6249820, 10620514, 11015561]; EARS2 [PMID 3214421, 10620514, 10719215, 11015561, 15779907]; FPGS [PMID 1409616, 3214421, 8662720, 10620514, 10719215, 11015561]; GAD1, GAD2 [PMID 10673368, 10719215]; GCLM [PMID 9675072, 10719215, 16608839]; GLUD2 [PMID 429360, 3214421, 10620514, 11015561, 11903050, 12054821]; GOT2 [PMID 3214421, 4052435, 10620514, 11015561, 26902786, 31422819]; NAGS [PMID 3214421, 7126172, 10620514, 10719215, 11015561, 12459178 and 1 more]; OAT [PMID 1737786, 3214421, 6819292, 9514741, 10620514, 11015561]; PSAT1 [PMID 10719215, 12633500].
GLUD2 catalyses a step that precedes the step catalysed by AASS, ACY1, ADA, AGXT, AMT, AOC2, AOC3, ASNS, ASPG, CAD, CTPS1, DAO, FTCD, GAD1, GAD2, GCLM, GFPT1, GGT5, GLS, GLUL, GMPS, GNPDA2, GOT1, HAL, HMBS, IDH3A, IDH3B, IDH3G, IL4I1, KYAT1, MAOA, MAOB, NADSYN1, NOS3, OGDHL, P4HA1, P4HA2, P4HA3, PFAS, PSAT1, SHMT1, UPB1; ABAT [PMID 3368458, 7721088, 10407778, 12324473, 15304357]; ALDH18A1 [PMID 429360, 3368458, 8207021, 10037775, 11092761, 11903050 and 2 more]; ALDH4A1 [PMID 454616, 2088925, 3368458, 12324473, 15663181]; BCAT2 [PMID 3368458, 6933702, 9165094, 12324473]; CPS1 [PMID 3368458, 10347186, 12324473, 12853138]; DLD, DLST, OGDH [PMID 1542694, 3368458, 12324473]; EARS2 [PMID 429360, 11903050, 12054821, 15779907]; FPGS [PMID 429360, 1409616, 3368458, 8662720, 10777604, 11903050 and 2 more]; GOT2 [PMID 429360, 754189, 1973834, 3346220, 3368458, 4052435 and 8 more]; IDH1 [PMID 3368458, 9866202, 12324473, 16489927]; IDH2 [PMID 3368458, 8187868, 9866202, 12234803, 12324473, 16489927]; NAGS [PMID 429360, 3368458, 11903050, 12054821, 12324473, 12459178 and 1 more]; OAT [PMID 429360, 1737786, 3368458, 6819292, 9514741, 11903050 and 2 more]; TAT [PMID 1973834, 3368458, 12324473].
GLUL catalyses a step that precedes the step catalysed by ASNS [PMID 2564390, 2886907, 8551033, 9359847, 16267323, 18005987]; CAD [PMID 19472, 4684686, 8551033, 8619816, 9359847, 16267323 and 1 more]; CTPS1 [PMID 8551033, 9359847, 10899599, 16179339, 16267323, 16820675 and 1 more]; GFPT1 [PMID 1460020, 8551033, 9359847, 10198162, 11842094, 16267323 and 2 more]; GLUD2, GNPDA2; GMPS [PMID 7706277, 8089153, 8551033, 9359847, 16267323, 18005987 and 1 more]; NADSYN1 [PMID 8551033, 9359847, 12547821, 16267323, 18005987]; PFAS [PMID 8110788, 8551033, 9359847, 16267323, 18005987, 18388293].
GMDS catalyses a step that precedes the step catalysed by ALG1, ALG11, ALG2, GMPPB.
GMPPB catalyses a step that precedes the step catalysed by ALG11 [PMID 5946626, 11082198, 11278778, 20080937, 22213132]; ALG1 [PMID 5946626, 10704531, 11082198, 14709599, 14973778, 14973782 and 1 more]; ALG2 [PMID 5946626, 11082198, 12684507, 16878994, 19282279]; GMDS [PMID 5946626, 9525924, 9603974, 11082198, 23922970].
GMPS catalyses a step that precedes the step catalysed by AASS, ACSM5, ACSS2, ACY1, ADA, ADK, ADPGK, AGXT, ALDH18A1, ALDH4A1, AMT, AOC2, AOC3, APRT, ASNS, ASPG, ASS1, BCAT2, CAD, CTPS1, DAO, DCK, DLD, FBP1, FTCD, GFPT1, GGT5, GLS, GLUD2, GNPDA2, GOT2, HAL, HLCS, HMBS, HPRT1, IL4I1, IMPDH1, IMPDH2, LIPT1, MAOA, MAOB, NADSYN1, NOS3, NT5C, OAT, PAPSS2, PFAS, PPCS, SEPHS1, SHMT1, SLC27A5, TAT, UPB1; ABAT, EARS2 [PMID 8089153]; ACSL4 [PMID 4073493, 9784915, 10479480, 10675551, 11707336, 15292367]; CPS1 [PMID 1550832, 4073493]; FPGS [PMID 1409616, 7706277, 8089153, 8662720, 10777604, 23816837]; GAD1, GAD2 [PMID 1924293, 7706277, 8088791, 8089153, 10673368, 14691540 and 3 more]; GCLM [PMID 7706277, 7826375, 8089153, 9675072, 10515893, 10733484 and 3 more]; GLUL [PMID 7706277, 8089153, 8551033, 9359847, 16267323, 18005987 and 2 more]; GUK1 [PMID 197968, 211390, 8089153, 8663313, 17277075, 23816837]; KYAT1 [PMID 8908429, 10559215, 10756023]; NAGS [PMID 7126172, 8089153]; NME1, NME1-NME2, NME2, NME3, NME4, NME5, NME6, NME7, PKLR, PKM [PMID 1968061, 3511062]; PSAT1 [PMID 7706277, 8089153, 12633500, 23816837].
GNE catalyses a step that precedes the step catalysed by A4GALT, ABO, ALG13, ALG14, ALG5, B3GALNT1, B3GALT4, B3GALT5, B3GNT5, B3GNT6, B4GALNT1, B4GALT3, B4GALT6, C1GALT1, CHPF2, CHSY1, CSGALNACT2, DPM2, EXT1, EXTL1, GALC, GALNT4, GCNT1, GLB1, MGAT1, MGAT2, MGAT3, MGAT4B, MGAT4C, MGAT5, PFKP, PIGA, PIGC, PIGH, PIGP, PIGQ, PIGY, UGCG, UGT1A1, UGT1A10, UGT1A3, UGT1A4, UGT1A5, UGT1A6, UGT1A7, UGT1A8, UGT1A9, UGT2A1, UGT2A2, UGT2A3, UGT2B10, UGT2B11, UGT2B15, UGT2B17, UGT2B28, UGT2B4, UGT2B7, UGT8; RRM1 [PMID 10330343, 10431835, 14729598, 16376858].
GNPDA2 catalyses a step that precedes the step catalysed by AASS, ABAT, ACY1, ADA, AGXT, ALDH18A1, ALDH4A1, AMT, AOC2, AOC3, ASNS, ASPG, BCAT2, CAD, DAO, DLD, EARS2, FBP1, FPGS, FTCD, GAD1, GAD2, GCLM, GGT5, GLS, GLUD2, GMPS, GOT2, HAL, HK1, HK2, HK3, HKDC1, HMBS, IL4I1, KYAT1, MAOA, MAOB, NADSYN1, NAGS, NOS3, OAT, PFAS, PSAT1, SHMT1, TAT, UPB1; CPS1 [PMID 6249820, 7248316]; CTPS1, TKTL2 [PMID 9714720]; GFPT1 [PMID 1460020, 9438414, 9714720, 10198162, 11842094, 12616532 and 2 more]; GLUL [PMID 8551033, 9359847, 9438414, 9714720, 12616532, 12965206 and 2 more].
GNS catalyses a step that precedes the step catalysed by HEXA [PMID 1463457, 2522679, 2848800, 2970528, 2971395, 3196333 and 5 more]; PAPSS2 [PMID 3689314, 9668121].
GOT1 catalyses a step that precedes the step catalysed by AASS [PMID 235294, 1169916, 7460273, 10775527, 27827456]; ABAT [PMID 3346220, 7113743, 7460273, 7851425, 11238307, 27827456]; ACY1, AGXT, ALDH18A1, ALDH4A1, FTCD, GFPT1, GGT5, GLS, GLUD2, GMPS, GNPDA2, HPD, IL4I1, NADSYN1, OAT, PFAS; BCAT2 [PMID 6933702, 7460273, 11170829, 27827456]; EARS2 [PMID 3346220, 7113743, 7460273]; FPGS [PMID 1409616, 2225456, 2241899, 3346220, 6930651, 7113743 and 6 more]; GAD1, GAD2 [PMID 1924293, 2225456, 2241899, 3346220, 6930651, 7113743 and 9 more]; GCLM [PMID 2225456, 2241899, 3346220, 6930651, 7113743, 7460273 and 10 more]; GLUL [PMID 2225456, 2241899, 3346220, 6930651, 7113743, 7460273 and 8 more]; GOT2 [PMID 7460273, 17442055, 21998747, 27827456]; KYAT1 [PMID 2225456, 3346220, 6930651, 7113743, 7460273, 8908429 and 8 more]; NAGS [PMID 3346220, 7113743, 7126172, 7460273]; PSAT1 [PMID 2225456, 2241899, 3346220, 6930651, 7113743, 7460273 and 5 more]; TAT [PMID 6128088, 7460273, 7999802, 27827456].